# 2,6-dioxo-6-phenylhexa-3-enoate hydrolase
KEGG ortholog K10222
Symbol: bphD
EC: 3.7.1.8

## Reactions catalysed
2-Hydroxy-6-oxo-6-phenylhexa-2,4-dienoate + H2O <=> Benzoate + 2-Hydroxy-2,4-pentadienoate (R02606)
2-Hydroxy-6-oxo-6-(4'-chlorophenyl)-hexa-2,4-dienoate + H2O <=> 4-Chlorobenzoate + 2-Hydroxy-2,4-pentadienoate (R05359)

## Pathways
Dioxin degradation (map00621)
Metabolic pathways (map01100)
Microbial metabolism in diverse environments (map01120)
Degradation of aromatic compounds (map01220)

## Modules
Biphenyl degradation, biphenyl => 2-oxopent-4-enoate + benzoate (M00543)

## Functional classification
Enzymes > 3. Hydrolases > 3.7  Acting on carbon-carbon bonds > 3.7.1  In ketonic substances > 3.7.1.8  2,6-dioxo-6-phenylhexa-3-enoate hydrolase
Dioxygenases [br01602.html] > Dioxygenases in aromatic ring cleavage

## Cross-references
GO: 0018774

## References
Hofer B et al. Genetic analysis of a Pseudomonas locus encoding a pathway for biphenyl/polychlorinated biphenyl degradation. Gene 130:47-55 (1993) PMID:8344527
